RHEA:40831: 1-(5Z,8Z,11Z,14Z-eicosatetraenoyl)-sn-glycero-3-phosphocholine + H2O = sn-glycerol 3-phosphocholine + (5Z,8Z,11Z,14Z)-eicosatetraenoate + H(+)

Left side:
- 1-(5Z,8Z,11Z,14Z-eicosatetraenoyl)-sn-glycero-3-phosphocholine [1-arachidonoyl-sn-glycero-3-phosphocholine]: CHEBI:74344; formula C28H50NO7P, charge 0; SMILES CCCCC/C=C\C/C=C\C/C=C\C/C=C\CCCC(=O)OC[C@@H](O)COP(=O)([O-])OCC[N+](C)(C)C
- H2O [water]: CHEBI:15377; formula H2O, charge 0; SMILES O
Right side:
- sn-glycerol 3-phosphocholine [choline alfoscerate]: CHEBI:16870; formula C8H20NO6P, charge 0; SMILES C[N+](C)(C)CCOP(=O)([O-])OC[C@H](O)CO
- (5Z,8Z,11Z,14Z)-eicosatetraenoate [arachidonate]: CHEBI:32395; formula C20H31O2, charge -1; SMILES CCCCC/C=C\C/C=C\C/C=C\C/C=C\CCCC(=O)[O-]
- H(+) [hydron]: CHEBI:15378; formula H, charge 1; SMILES [H+]
Reaction SMILES (left to right): [H][C@@](O)(COC(=O)CCC/C=C\C/C=C\C/C=C\C/C=C\CCCCC)COP(=O)([O-])OCC[N+](C)(C)C.[H]O[H]>>C[N+](C)(C)CCOP(=O)([O-])OC[C@H](O)CO.CCCCC/C=C\C/C=C\C/C=C\C/C=C\CCCC(=O)[O-].[H+]
Status: approved, chemically balanced.

Enzymes curated in Swiss-Prot (4 proteins, 4 organisms):
- Cricetulus griseus (Chinese hamster) (Cricetulus barabensis griseus): PLA2G6, 85/88 kDa calcium-independent phospholipase A2 (A0A3L7I2I8; physiological direction left-to-right; experimental; PMID:15908428)
- Homo sapiens (Human): PLA2G6, 85/88 kDa calcium-independent phospholipase A2 (O60733; physiological direction left-to-right; by similarity)
- Mus musculus (Mouse): Pla2g6, 85/88 kDa calcium-independent phospholipase A2 (P97819; physiological direction left-to-right; by similarity)
- Rattus norvegicus (Rat): Pla2g6, 85/88 kDa calcium-independent phospholipase A2 (P97570; physiological direction left-to-right; by similarity)

Literature: PMID:15908428
